Organism: Gillisella ampelina (strain ATCC BAA-846 / DSM 112012 / S4) (Agrobacterium vitis)

Sub-pathway: malonyl-CoA from acetyl-CoA
Step 1 of 1: Acetyl-coenzyme A carboxylase carboxyl transferase subunit beta, gene accD (Avi_0022), UniProt B9JXV8, EC 2.1.3.15
  N(6)-carboxybiotinyl-L-lysyl-[protein] + acetyl-CoA = N(6)-biotinyl-L-lysyl-[protein] + malonyl-CoA [RHEA:54728]
  Location: Cytoplasm
  Function: Component of the acetyl coenzyme A carboxylase (ACC) complex. Biotin carboxylase (BC) catalyzes the carboxylation of biotin on its carrier protein (BCCP) and then the CO(2) group is transferred by the transcarboxylase to acetyl-CoA to form malonyl-CoA.
  Evidence for the pathway: by sequence model

Pathway: malonyl-CoA biosynthesis (lipid metabolism) in Gillisella ampelina (strain ATCC BAA-846 / DSM 112012 / S4) (Agrobacterium vitis).
